Data on one enzyme class from the literature (BRENDA)
Reaction: Pregna-4,9(11)-diene-3,20-dione + AH2 + O2 = 9,11alpha-Epoxypregn-4-ene-3,20-dione + A + H2O
Natural substrates and products in Nocardia sp.: 4,9(11)-pregnadiene-3,20-dione + NADH + O2 -> 9,11alpha-epoxypregn-4-ene-3,20-dione + NAD+ + H2O (key-enzyme in the steroid-ring-B-splitting pathway) [Strijewski A. 1982]; 4,9(11)-pregnadiene-3,20-dione + NADH + O2 -> 9,11alpha-epoxypregn-4-ene-3,20-dione + NAD+ + H2O [Kang 1997a, Kang 1997c]
Cofactors in Nocardia sp.: FAD (flavoprotein) [Strijewski A. 1982]; NADH [Strijewski A. 1982, Kang 1997a, Kang 1997c]; NADPH (conversion rate higher with NADH) [Strijewski A. 1982]; NADPH [Kang 1997a]; FAD [Kang 1997c]
Metals and ions in Nocardia sp.: Fe2+ (iron-sulfur protein) [Strijewski A. 1982]; Mg2+ (higher hydroxylation obtained by increasing magnesium ion concentration with a maximum of stimulation at 20 mM or more) [Strijewski A. 1982]; Fe2+ [Kang 1997c]
Inhibitors (-) in Nocardia sp.: 2,2'-bipyridine (52% inhibition) [Strijewski A. 1982]; Cd(CH3COO)2 (80% inhibition) [Strijewski A. 1982]; CuSO4 (100% inhibition) [Strijewski A. 1982]; Hg(CH3COO)2 (33% inhibition) [Strijewski A. 1982]; o-phenanthroline (72% inhibition) [Strijewski A. 1982]; potassium cyanide (60% inhibition) [Strijewski A. 1982]; Sodium azide (100% inhibition) [Strijewski A. 1982]; 2,2'-bipyridine [Kang 1997a]
Localisation in Nocardia sp.: cytoplasm [Kang 1997a]; cytosol [Kang 1997a, Kang 1997c]; membrane [Kang 1997a]
Subunits in Nocardia sp.: enzyme system involves a flavoprotein reductase and 2 iron-sulfur proteins [Strijewski A. 1982]
Molecular weight in Nocardia sp.: 120000 Da (hydroxylase system composed of 3 proteins, protein III, comparative gel filtration) [Strijewski A. 1982]; 214000 Da (hydroxylase system composed of 3 proteins, protein II, comparative gel filtration) [Strijewski A. 1982]
pH optimum in Nocardia sp.: 9.5 [Strijewski A. 1982]
pH range in Nocardia sp.: 5.5-10 [Strijewski A. 1982]
Storage in Nocardia sp.: -100°C, enzyme activity in clear supernatant frozen in liquid nitrogen is stable for more than 1 year [Strijewski A. 1982]
Oxidation stability in Nocardia sp.: protein II and protein III are oxygen-labile [Strijewski A. 1982]
Purification in Nocardia sp.: partially [Strijewski A. 1982]
Application in Nocardia sp.: synthesis (enzyme occurs in many bacterial genera used in industrial processes) [Strijewski A. 1982, Kang 1997a]
Natural substrates and products in Corynebacterium sp.: 4,9(11)-pregnadiene-3,20-dione + NADH + O2 -> 9,11alpha-epoxypregn-4-ene-3,20-dione + NAD+ + H2O [Strijewski A. 1982, Sonomoto K.; Usuin N.; Tanaka A.; Fukui S. 1983, Kang 1997a, Mutafov 1997]; 4,9(11)-pregnadiene-3,20-dione + NADH + O2 -> 9,11alpha-epoxypregn-4-ene-3,20-dione + NAD+ + H2O (key enzyme system in steroid nucleus degradation in company with delta-dehydrogenase) [Kang 1997b]
Substrates and products in Corynebacterium sp.: 4-androstene-3,17-dione + NADH + O2 -> 9alpha-hydroxy-4-androstene-3,17-dione + NAD+ + H2O [Sonomoto K.; Usuin N.; Tanaka A.; Fukui S. 1983, Mutafov 1997]; 9(11)-dehydro-17alpha-methyl-testosterone + NADH + O2 -> 9alpha,11alpha-oxido-17beta-hydroxy-17alpha-methyl-4-androstene-3-one + 9alpha,11alpha-oxido-17beta-hydroxy-17alpha-methyl-1,4-androstadiene-3-one + NAD+ + H2O [Kang 1997a, Kang 1997b]; 4,9(11)-pregnadiene-3,20-dione + NADH + O2 -> 9,11alpha-epoxypregn-4-ene-3,20-dione + NAD+ + H2O [Kang 1997b]
Activators (+) in Corynebacterium sp.: dimethyl sulfoxide (reaction rate 111%) [Sonomoto K.; Usuin N.; Tanaka A.; Fukui S. 1983]; methanol (reaction rate 111%) [Sonomoto K.; Usuin N.; Tanaka A.; Fukui S. 1983]; N,N-Dimethylformamide (reaction rate 111%) [Sonomoto K.; Usuin N.; Tanaka A.; Fukui S. 1983]
Inhibitors (-) in Corynebacterium sp.: 2,2'-bipyridine [Strijewski A. 1982, Kang 1997a]; o-phenanthroline [Strijewski A. 1982, Kang 1997a]; 8-hydroxyquinoline [Kang 1997a]; Sodium cyanide [Kang 1997a]
Localisation in Corynebacterium sp.: cytoplasm [Kang 1997a]; membrane [Kang 1997a]
pH optimum in Corynebacterium sp.: 8 (entrapped cells) [Sonomoto K.; Usuin N.; Tanaka A.; Fukui S. 1983]; 9 (free cells) [Sonomoto K.; Usuin N.; Tanaka A.; Fukui S. 1983]
pH range in Corynebacterium sp.: 6-9.5 (entrapped cells) [Sonomoto K.; Usuin N.; Tanaka A.; Fukui S. 1983]
Temperature range in Corynebacterium sp.: 20-30 °C (entrapped cells) [Sonomoto K.; Usuin N.; Tanaka A.; Fukui S. 1983]
Storage in Corynebacterium sp.: -20°C, free cells retain the original hydroxylation activity for at least 1 month [Sonomoto K.; Usuin N.; Tanaka A.; Fukui S. 1983]
Application in Corynebacterium sp.: synthesis (enzyme occurs in many bacterial genera used in industrial processes) [Strijewski A. 1982, Kang 1997a]; medicine (enzyme catalyzes the production of 9alpha-hydroxy-4-androstene-3,17-dione, an important intermediate for the semi-synthesis of potent anti-inflammatory drugs such as 9alpha-fluorocorticoids from 4-androstene-3,17-dione) [Kang 1997b]; synthesis (steroid 9alpha-hydroxylase in company with delta-dehydrogenase is used in industrial processes) [Kang 1997b]; medicine [Mutafov 1997]
Natural substrates and products in Mycobacterium sp.: 4,9(11)-pregnadiene-3,20-dione + NADH + O2 -> 9,11alpha-epoxypregn-4-ene-3,20-dione + NAD+ + H2O [Strijewski A. 1982, Kang 1997a]
Substrates and products in Mycobacterium sp.: 9(11)-dehydro-17alpha-methyl-testosterone + NADH + O2 -> 9alpha,11alpha-oxido-17beta-hydroxy-17alpha-methyl-4-androstene-3-one + 9alpha,11alpha-oxido-17beta-hydroxy-17alpha-methyl-1,4-androstadiene-3-one + NAD+ + H2O [Kang 1997a]
Cofactors in Mycobacterium sp.: NADH [Strijewski A. 1982, Kang 1997a]; cytochrome P450 [Kang 1997a]
Inhibitors (-) in Mycobacterium sp.: o-phenanthroline [Strijewski A. 1982, Kang 1997a]; 8-hydroxyquinoline [Kang 1997a]; Metyrapone [Kang 1997a]; Sodium cyanide [Kang 1997a]
Localisation in Mycobacterium sp.: cytosol [Kang 1997a]
Application in Mycobacterium sp.: synthesis (enzyme occurs in many bacterial genera used in industrial processes) [Strijewski A. 1982, Kang 1997a]
Natural substrates and products in Mycolicibacterium fortuitum: 4,9(11)-pregnadiene-3,20-dione + NADH + O2 -> 9,11alpha-epoxypregn-4-ene-3,20-dione + NAD+ + H2O [Kang 1997a, Kang 1997c]
Cofactors in Mycolicibacterium fortuitum: NADH [Kang 1997a, Kang 1997c]; FAD [Kang 1997c]
Metals and ions in Mycolicibacterium fortuitum: Fe2+ (iron-sulfur group) [Kang 1997c]
KM in Mycolicibacterium fortuitum: 0.068 mM for NADH [Kang 1997c]
Specific activity in Mycolicibacterium fortuitum: 6.18 µmol/min/mg (NADH reductase component) [Kang 1997c]
Localisation in Mycolicibacterium fortuitum: cytosol [Kang 1997a, Kang 1997c]
Molecular weight in Mycolicibacterium fortuitum: 60000 Da (NADH reductase component, SDS-PAGE) [Kang 1997c]
Purification in Mycolicibacterium fortuitum: NADH reductase component [Kang 1997c]
Application in Mycolicibacterium fortuitum: medicine (enzyme catalyzes the production of 9alpha-hydroxy-4-androstene-3,17-dione, an important intermediate for the semi-synthesis of potent anti-inflammatory drugs such as 9alpha-fluorocorticoids from 4-androstene-3,17-dione) [Kang 1997c]
Natural substrates and products in Rhodococcus sp.: 4,9(11)-pregnadiene-3,20-dione + NADH + O2 -> 9,11alpha-epoxypregn-4-ene-3,20-dione + NAD+ + H2O [Kang 1997a]; 4,9(11)-pregnadiene-3,20-dione + NADH + O2 -> 9,11alpha-epoxypregn-4-ene-3,20-dione + NAD+ + H2O (key enzyme system controlling the microbial 9alpha-hydroxylation of 4-androstene-3,17-dione) [Mutafov 1997]
Substrates and products in Rhodococcus sp.: 9(11)-dehydro-17alpha-methyl-testosterone + NADH + O2 -> 9alpha,11alpha-oxido-17beta-hydroxy-17alpha-methyl-4-androstene-3-one + 9alpha,11alpha-oxido-17beta-hydroxy-17alpha-methyl-1,4-androstadiene-3-one + NAD+ + H2O [Kang 1997a]; 4,9(11)-pregnadiene-3,20-dione + NADH + O2 -> 9,11alpha-epoxypregn-4-ene-3,20-dione + NAD+ + H2O [Mutafov 1997]; 4-androstene-3,17-dione + NADH + O2 -> 9alpha-hydroxy-4-androstene-3,17-dione + NAD+ + H2O [Mutafov 1997]
Cofactors in Rhodococcus sp.: NADPH [Kang 1997a]
Activators (+) in Rhodococcus sp.: ethanol (presence of ethanol enhances the hydroxylation by resting non-induced cells) [Mutafov 1997]
Localisation in Rhodococcus sp.: cytoplasm [Kang 1997a]; membrane [Kang 1997a]
Application in Rhodococcus sp.: medicine (9alpha-steroid hydroxylating activity is used for conversion of different steroid compounds into valuable 9alpha-hydroxy derivatives used in the pharmaceutical industry) [Mutafov 1997]
Substrates and products in Mycobacterium sp. LY-1: 1,4-androstadiene-3,17-dione + NADH + H+ -> 9alpha-hydroxy-1,4-androstadiene-3,17-dione + H2O + NAD+ [Li 2019]; 4-androstene-3,17-dione + O2 + NADH + H+ -> 9alpha-hydroxy-4-androstene-3,17-dione + H2O + NAD+ [Li 2019]; 4-cholestene-3-one + O2 + NADH + H+ -> 9alpha-hydroxy-4-cholestene-3-one + H2O + NAD+ [Li 2019]; 5-cholestene-3beta-ol + O2 + NADH + H+ -> 9alpha-hydroxy-5-cholestene-3beta-ol + H2O + NAD+ [Li 2019]; dehydroepiandrosterone + O2 + NADH + H+ -> ? + H2O + NAD+ [Li 2019]; progesterone + O2 + NADH + H+ -> ? + H2O + NAD+ [Li 2019]; testosterone + O2 + NADH + H+ -> (17beta)-9,17-dihydroxyandrost-4-en-3-one + H2O + NAD+ [Li 2019]
Cloning in Mycobacterium sp. LY-1: expression of KshA1 and 3-ketosteroid-9-alpha-hydroxylase reductase KshB in Escherichia coli [Li 2019]
Application in Mycobacterium sp. LY-1: synthesis (overexpression of of KshA1 and 3-ketosteroid-9-alpha-hydroxylase reductase KshB in the strain LY-1 results the maximum productivity of 9alpha-hydroxy-4-androstene-3,17-dione of 0.064 g/l/h in a 5-l stirred fermenter) [Li 2019]
Natural substrates and products in Mycolicibacterium neoaurum: KSH cleaves the side chain specifically from soybean phytosterols to accumulate 4-androstene-3,17-dione and 1,4-androstadiene-3,17-dione [Wei 2010]
Function in Mycolicibacterium neoaurum: metabolism (key enzyme in steroid degradation. The two key enzymes, 3-ketosteroid DELTA1-dehydrogenase, KsdD, and 3-ketosteroid 9alpha-hydroxylase, KSH, are essential for the production and accumulation of 4-androstene-3,17-dione and 1,4-androstadiene-3,17-dione from soy bean, Glycine max) [Wei 2010]
Subunits in Mycolicibacterium neoaurum: x * 45370, sequence calculation [Wei 2010]
Molecular weight in Mycolicibacterium neoaurum: 45370 Da (x * 45370, sequence calculation) [Wei 2010]
pI in Mycolicibacterium neoaurum: 5.46 (sequence calculation) [Wei 2010]
Cloning in Mycolicibacterium neoaurum: DNA and amino acid sequence determination and analysis, sequence comparisons and phylogenetic tree [Wei 2010]
Application in Mycolicibacterium neoaurum: strain NwIB-01 can be applied as excellent phytosterols-transformation strains in potential industrial applications [Wei 2010]
Natural substrates and products in Mycobacterium tuberculosis: 1,4-androstadiene-3,17-dione + 2 O2 + 2 H+ -> 9-hydroxy-1,4-androstadiene-3,17-dione + H2O2 [Hu 2010]
Function in Mycobacterium tuberculosis: metabolism (3-ketosteroid 9alpha-hydroxylase is a critical pathogenicity factor of strainH37Rv involved in steroid and cholesterol catabolism) [Hu 2010]; DELTAkshA and DELTAkshB deletion mutants of strain H37Rv are unable to use cholesterol and 4-androstene-3,17-dione as primary carbon and energy sources, and are also unable to metabolize the steroid substrate 5alpha-androstane-3,17-dione in contrast to the wild-type enzyme. The deletion of either of these genes leads to rapid death of the microorganism in murine infection models and in macrophages, showing that kshA and kshB are essential factors for Mycobacterium tuberculosis pathogenesis [Hu 2010]; physiological function (genes kshA and kshB are essential factors for Mycobacterium tuberculosis pathogenesis) [Hu 2010]
Variants in Mycobacterium tuberculosis: gene disruption by a two-step mutagenesis strategy, the constructed DELTAkshA and DELTAkshB deletion mutants of strain H37Rv are unable to use cholesterol and 4-androstene-3,17-dione as primary carbon and energy sources, and are also unable to metabolize the steroid substrate 5alpha-androstane-3,17-dione in contrast to the wild-type enzyme, phenotypes, overview [Hu 2010]
Subunits in Mycobacterium tuberculosis: KSH is a two-component Rieske-type oxygenase comprised of an oxygenase component KshA and a reductase component KshB [Hu 2010]
Cloning in Mycobacterium tuberculosis: genes kshA or Rv3526, and kshB or Rv3571 [Hu 2010]
Natural substrates and products in Rhodococcus erythropolis: 4,9(11)-pregnadiene-3,20-dione + NADH + O2 -> 9,11alpha-epoxypregn-4-ene-3,20-dione + NAD+ + H2O [Kang 1997a]
Substrates and products in Rhodococcus erythropolis: 9(11)-dehydro-17alpha-methyl-testosterone + NADH + O2 -> 9alpha,11alpha-oxido-17beta-hydroxy-17alpha-methyl-4-androstene-3-one + 9alpha,11alpha-oxido-17beta-hydroxy-17alpha-methyl-1,4-androstadiene-3-one + NAD+ + H2O [Kang 1997a]
Cofactors in Rhodococcus erythropolis: NADPH [Kang 1997a]
Inhibitors (-) in Rhodococcus erythropolis: 2,2'-bipyridine [Kang 1997a]; 8-hydroxyquinoline [Kang 1997a]; o-phenanthroline [Kang 1997a]; Sodium cyanide [Kang 1997a]
Natural substrates and products in Mycolicibacterium smegmatis: progesterone + AH2 + O2 -> 9alpha-hydroxyprogesterone + A + H2O (reaction with whole cells in a bioreactor) [Arnell 2007]
Substrates and products in Mycolicibacterium smegmatis: 4-androsten-3,17-dione + AH2 + O2 -> ? [Arnell 2007]; product determination and identification by LLE, HPLC-DAD, MS, and NMR, overview [Arnell 2007]; progesterone + AH2 + O2 -> 9alpha-hydroxyprogesterone + A + H2O (reaction with whole cells in a bioreactor, low in vitro activity) [Arnell 2007]
Cloning in Mycolicibacterium smegmatis: DNA and amino acid sequenc determination, expression in Escherichia coli strain BL21 [Arnell 2007]
Purification in Mycolicibacterium smegmatis: recombinant enzyme from Escherichia coli by immobilized metal affinity and ion exchange chromatography [Arnell 2007]
Natural substrates and products in Rhodococcus rhodochrous: 4,9(11)-pregnadiene-3,20-dione + NADH + O2 -> 9,11alpha-epoxypregn-4-ene-3,20-dione + NAD+ + H2O [Kang 1997a]
Substrates and products in Rhodococcus rhodochrous: 9(11)-dehydro-17alpha-methyl-testosterone + NADH + O2 -> 9alpha,11alpha-oxido-17beta-hydroxy-17alpha-methyl-4-androstene-3-one + 9alpha,11alpha-oxido-17beta-hydroxy-17alpha-methyl-1,4-androstadiene-3-one + NAD+ + H2O [Kang 1997a]
Cofactors in Rhodococcus rhodochrous: NADPH [Kang 1997a]
Inhibitors (-) in Rhodococcus rhodochrous: 8-hydroxyquinoline [Kang 1997a]; o-phenanthroline [Kang 1997a]; Sodium cyanide [Kang 1997a]
Natural substrates and products in Rhodococcus sp. IOC-77: 4,9(11)-pregnadiene-3,20-dione + NADH + O2 -> 9,11alpha-epoxypregn-4-ene-3,20-dione + NAD+ + H2O (key enzyme system controlling the microbial 9alpha-hydroxylation of 4-androstene-3,17-dione) [Mutafov 1997]
Substrates and products in Rhodococcus sp. IOC-77: 4,9(11)-pregnadiene-3,20-dione + NADH + O2 -> 9,11alpha-epoxypregn-4-ene-3,20-dione + NAD+ + H2O [Mutafov 1997]; 4-androstene-3,17-dione + NADH + O2 -> 9alpha-hydroxy-4-androstene-3,17-dione + NAD+ + H2O [Mutafov 1997]
Natural substrates and products in Arthrobacter sp.: 4,9(11)-pregnadiene-3,20-dione + NADH + O2 -> 9,11alpha-epoxypregn-4-ene-3,20-dione + NAD+ + H2O [Strijewski A. 1982]
Application in Arthrobacter sp.: synthesis (enzyme occurs in many bacterial genera used in industrial processes) [Strijewski A. 1982]
Natural substrates and products in Nocardia sp. M117: 4,9(11)-pregnadiene-3,20-dione + NADH + O2 -> 9,11alpha-epoxypregn-4-ene-3,20-dione + NAD+ + H2O (key-enzyme in the steroid-ring-B-splitting pathway) [Strijewski A. 1982]; 4,9(11)-pregnadiene-3,20-dione + NADH + O2 -> 9,11alpha-epoxypregn-4-ene-3,20-dione + NAD+ + H2O [Kang 1997a]
Natural substrates and products in Rhodococcus erythropolis KCTC 1062 / Rhodococcus rhodochrous KCTC 1061 / ATCC 17895: 4,9(11)-pregnadiene-3,20-dione + NADH + O2 -> 9,11alpha-epoxypregn-4-ene-3,20-dione + NAD+ + H2O [Kang 1997a]
Substrates and products in Rhodococcus erythropolis KCTC 1062 / Rhodococcus rhodochrous KCTC 1061 / ATCC 17895: 9(11)-dehydro-17alpha-methyl-testosterone + NADH + O2 -> 9alpha,11alpha-oxido-17beta-hydroxy-17alpha-methyl-4-androstene-3-one + 9alpha,11alpha-oxido-17beta-hydroxy-17alpha-methyl-1,4-androstadiene-3-one + NAD+ + H2O [Kang 1997a]
Natural substrates and products in Mycolicibacterium neoaurum NwIB-01: KSH cleaves the side chain specifically from soybean phytosterols to accumulate 4-androstene-3,17-dione and 1,4-androstadiene-3,17-dione [Wei 2010]
Natural substrates and products in Mycobacterium tuberculosis H37Rv: 1,4-androstadiene-3,17-dione + 2 O2 + 2 H+ -> 9-hydroxy-1,4-androstadiene-3,17-dione + H2O2 [Hu 2010]

Enzyme: EC 1.14.99.24: steroid 9alpha-monooxygenase.
Class: Oxidoreductases > Acting on paired donors, with incorporation or reduction of molecular oxygen > Miscellaneous
Synonyms: 3-ketosteroid 9alpha-hydroxylase, KSH, steroid 9alpha-hydroxylase
Protein in Nocardia sp.: studied in [Strijewski A. 1982, Kang 1997a, Kang 1997c]
Protein in Corynebacterium sp.: studied in [Strijewski A. 1982]; synonym Nocardia restrictus, ATCC 14887 (MCI 1354) [Sonomoto K.; Usuin N.; Tanaka A.; Fukui S. 1983, Kang 1997a, Kang 1997b, Mutafov 1997]
Protein in Mycobacterium sp.: studied in [Strijewski A. 1982, Kang 1997a]
Protein in Mycolicibacterium fortuitum: KCTC 1122, ATCC 6842 [Kang 1997a, Kang 1997c]
Protein in Rhodococcus sp.: studied in [Kang 1997a, Mutafov 1997]
Protein in Mycobacterium sp. LY-1: A0A385XIH9 (isoform KshA1) [Li 2019]
Names used in Mycobacterium sp. LY-1: KshA1 [Li 2019]
Protein in Mycolicibacterium neoaurum: kshA (C9E9N6) [Wei 2010]
Names used in Mycolicibacterium neoaurum: 3-ketosteroid 9alpha-hydroxylase [Wei 2010]; KSH [Wei 2010]
Protein in Mycobacterium tuberculosis: genes kshA or Rv3526, and kshB or Rv3571 [Hu 2010]
Names used in Mycobacterium tuberculosis: 3-ketosteroid 9alpha-hydroxylase [Hu 2010]; KSH [Hu 2010]
Protein in Rhodococcus erythropolis: synonym Nocardia erythropolis [Kang 1997a]
Protein in Mycolicibacterium smegmatis: studied in [Arnell 2007]
Names used in Mycolicibacterium smegmatis: steroid 9alpha-hydroxylase [Arnell 2007]
Protein in Rhodococcus rhodochrous: synonym Nocardia erythropolis [Kang 1997a]
Protein in Rhodococcus sp. IOC-77: studied in [Mutafov 1997]
Protein in Arthrobacter sp.: studied in [Strijewski A. 1982]
Protein in Nocardia sp. M117: studied in [Strijewski A. 1982, Kang 1997a]
Protein in Rhodococcus erythropolis KCTC 1062 / Rhodococcus rhodochrous KCTC 1061 / ATCC 17895: synonym Nocardia erythropolis [Kang 1997a]
Protein in Mycolicibacterium neoaurum NwIB-01: kshA (C9E9N6) [Wei 2010]
Protein in Mycobacterium tuberculosis H37Rv: genes kshA or Rv3526, and kshB or Rv3571 [Hu 2010]

References:
[Strijewski A. 1982] Strijewski A. The steroid-9alpha-hydroxylation system from Nocardia species (1982), Eur. J. Biochem., 128, 125-135.
[Sonomoto K.; Usuin N.; Tanaka A.; Fukui S. 1983] Sonomoto K.; Usuin N.; Tanaka A.; Fukui S. 9alpha-Hydroxylation of 4-androstene-3,17-dione by gel-entrapped Corynebacterium sp. cells (1983), Eur. J. Appl. Microbiol. Biotechnol., 17, 203-210.
[Kang 1997a] Kang, H.K.; Lee, S.S. Heterogeneous natures of the microbial steroid 9alpha-hydroxylase in nocardioforms (1997), Arch. Pharm. Res., 20, 519-524.
[Kang 1997b] Kang, H.K.; Lee, S.S. Microbial 9alpha-hydroxylase: epoxidation of 9(11)-dehydro-17a-methyl-testosterone (1997), Arch. Pharm. Res., 20, 525-528.
[Kang 1997c] Kang, H.K.; Lee, S.S. Purification of the NADH reductase component of the steroid 9alpha-hydroxylase from Mycobacterium fortuitum (1997), Arch. Pharm. Res., 20, 590-596.
[Mutafov 1997] Mutafov, S.; Angelova, B.; Avramova, T.; Boyadjieva, L.; Dimova, I. The inducibility of 9alpha-steroid hydroxylating activity in resting Rhodococcus sp. cells (1997), Process Biotechnol., 32, 585-589.
[Arnell 2007] Arnell, R.; Johannisson, R.; Lindholm, J.; Fornstedt, T.; Ersson, B.; Ballagi, A.; Caldwell, K. Biotechnological approach to the synthesis of 9alpha-hydroxylated steroids (2007), Prep. Biochem. Biotechnol., 37, 309-321.
[Wei 2010] Wei, W.; Fan, S.; Wang, F.; Wei, D. A new steroid-transforming strain of Mycobacterium neoaurum and cloning of 3-ketosteroid 9alpha-hydroxylase in NwIB-01 (2010), Appl. Biochem. Biotechnol., 162, 1446-1456.
[Hu 2010] Hu, Y.; Van Der Geize, R.; Besra, G.; Gurcha, S.; Liu, A.; Rohde, M.; Singh, M.; Coates, A. 3-Ketosteroid 9alpha-hydroxylase is an essential factor in the pathogenesis of Mycobacterium tuberculosis (2010), Mol. Microbiol., 75, 107-121.
[Li 2019] Li, H.; Wang, X.; Zhou, L.; Ma, Y.; Yuan, W.; Zhang, X.; Shi, J.; Xu, Z. Enhancing expression of 3-ketosteroid-9alpha-hydroxylase oxygenase, an enzyme with broad substrate range and high hydroxylation ability, in Mycobacterium sp. LY-1 (2019), Appl. Biochem. Biotechnol., 187, 1238-1254.